prostaglandin A2-S-(S)-glutathione(in) + ATP + H2O = prostaglandin A2-S-(S)-glutathione(out) + ADP + phosphate + H(+)
Rhea reaction RHEA:81699

Left side:
- prostaglandin A2-S-(S)-glutathione [(S)-PGA2-S-glutathione conjugate(2−)] (inside): CHEBI:133769; formula C30H45N3O10S, charge -2; SMILES CCCCC[C@H](O)/C=C/[C@H]1[C@@H](SC[C@H](NC(=O)CC[C@H]([NH3+])C(=O)[O-])C(=O)NCC(=O)[O-])CC(=O)[C@@H]1C/C=C\CCCC(=O)[O-]
- ATP [ATP(4−)]: CHEBI:30616; formula C10H12N5O13P3, charge -4; SMILES Nc1ncnc2c1ncn2[C@@H]1O[C@H](COP(=O)([O-])OP(=O)([O-])OP(=O)([O-])[O-])[C@@H](O)[C@H]1O
- H2O [water]: CHEBI:15377; formula H2O, charge 0; SMILES O
Right side:
- prostaglandin A2-S-(S)-glutathione [(S)-PGA2-S-glutathione conjugate(2−)] (outside): CHEBI:133769; formula C30H45N3O10S, charge -2; SMILES CCCCC[C@H](O)/C=C/[C@H]1[C@@H](SC[C@H](NC(=O)CC[C@H]([NH3+])C(=O)[O-])C(=O)NCC(=O)[O-])CC(=O)[C@@H]1C/C=C\CCCC(=O)[O-]
- ADP [ADP(3−)]: CHEBI:456216; formula C10H12N5O10P2, charge -3; SMILES Nc1ncnc2c1ncn2[C@@H]1O[C@H](COP(=O)([O-])OP(=O)([O-])[O-])[C@@H](O)[C@H]1O
- phosphate [hydrogenphosphate]: CHEBI:43474; formula HO4P, charge -2; SMILES O=P([O-])([O-])O
- H(+) [hydron]: CHEBI:15378; formula H, charge 1; SMILES [H+]
Reaction SMILES (left to right): CCCCC[C@H](O)/C=C/[C@H]1[C@@H](SC[C@H](NC(=O)CC[C@H]([NH3+])C(=O)[O-])C(=O)NCC(=O)[O-])CC(=O)[C@@H]1C/C=C\CCCC(=O)[O-].NC1=NC=NC2=C1N=CN2[C@@H]1O[C@H](COP(=O)([O-])OP(=O)([O-])OP(=O)([O-])[O-])[C@@H](O)[C@H]1O.[H]O[H]>>CCCCC[C@H](O)/C=C/[C@H]1[C@@H](SC[C@H](NC(=O)CC[C@H]([NH3+])C(=O)[O-])C(=O)NCC(=O)[O-])CC(=O)[C@@H]1C/C=C\CCCC(=O)[O-].NC1=NC=NC2=C1N=CN2[C@@H]1O[C@H](COP(=O)([O-])OP(=O)([O-])[O-])[C@@H](O)[C@H]1O.O=P([O-])([O-])O.[H+]
Status: approved, transport across a membrane, chemically balanced.

Enzymes curated in Swiss-Prot (6 proteins, 6 organisms):
- Homo sapiens (Human): ABCC1, ATP-binding cassette sub-family C member 1 (P33527; physiological direction left-to-right; experimental; PMID:9426231)
- Bos taurus (Bovine): ABCC1, ATP-binding cassette sub-family C member 1 (Q8HXQ5; physiological direction left-to-right; by similarity)
- Canis lupus familiaris (Dog) (Canis familiaris): ABCC1, ATP-binding cassette sub-family C member 1 (Q6UR05; physiological direction left-to-right; by similarity)
- Macaca fascicularis (Crab-eating macaque) (Cynomolgus monkey): ABCC1, ATP-binding cassette sub-family C member 1 (Q864R9; physiological direction left-to-right; by similarity)
- Mus musculus (Mouse): Abcc1, ATP-binding cassette sub-family C member 1 (O35379; physiological direction left-to-right; by similarity)
- Rattus norvegicus (Rat): Abcc1, ATP-binding cassette sub-family C member 1 (Q8CG09; physiological direction left-to-right; by similarity)

Literature: PMID:9426231
